Pathway: CTP biosynthesis via de novo pathway
Organism: Pseudomonas aeruginosa (strain LESB58)

Class: Pyrimidine metabolism

Sub-pathway: CTP from UDP
Step 2 of 2: CTP synthase, gene pyrG (PLES_13981), UniProt B7V7V1, EC 6.3.4.2
  UTP + L-glutamine + ATP + H2O = CTP + L-glutamate + ADP + phosphate + 2 H(+) [RHEA:26426]
  L-glutamine + H2O = L-glutamate + NH4(+) [RHEA:15889]
  UTP + NH4(+) + ATP = CTP + ADP + phosphate + 2 H(+) [RHEA:16597]
  Regulation: Allosterically activated by GTP, when glutamine is the substrate; GTP has no effect on the reaction when ammonia is the substrate. The allosteric effector GTP functions by stabilizing the protein conformation that binds the tetrahedral intermediate(s) formed during glutamine hydrolysis. Inhibited by the product CTP, via allosteric rather than competitive inhibition.
  Function: Catalyzes the ATP-dependent amination of UTP to CTP with either L-glutamine or ammonia as the source of nitrogen. Regulates intracellular CTP levels through interactions with the four ribonucleotide triphosphates.
  Evidence for the pathway: by sequence model
